Compound: 2-Hexaprenyl-3-methyl-6-methoxy-1,4-benzoquinone
KEGG compound C05804

## Properties
- Formula: C38H56O3
- Exact mass: 560.4229
- Mol weight: 560.85

## Cross-references
- PubChem: 8099
- ChEBI: 28711
- J-GLOBAL: J93.211F
